Pathway: 7-cyano-7-deazaguanine biosynthesis
Organism: Burkholderia pseudomallei (strain 1106a)

Class: Purine metabolism

Member: 7-cyano-7-deazaguanine synthase, gene queC (BURPS1106A_0171), UniProt A3NQ33, EC 6.3.4.20
  7-carboxy-7-carbaguanine + NH4(+) + 2 ATP => 7-cyano-7-carbaguanine + 2 AMP + 2 diphosphate + 2 H(+) [RHEA:27982]
  7-carboxy-7-carbaguanine + ATP + H(+) => 7-carboxyadenylyl-7-carbaguanine + diphosphate [RHEA:85175]
  7-carboxyadenylyl-7-carbaguanine + NH4(+) => 7-amido-7-carbaguanine + AMP + 2 H(+) [RHEA:85179]
  7-amido-7-carbaguanine + ATP => 7-iminomethyladenylyl-7-carbaguanine + diphosphate [RHEA:85183]
  7-iminomethyladenylyl-7-carbaguanine => 7-cyano-7-carbaguanine + AMP + H(+) [RHEA:85187]
  Cofactors: Zn(2+)
  Evidence for the pathway: by sequence model
